Compound: Estrone
KEGG compound C00468
Also called: 3-Hydroxy-1,3,5(10)-estratrien-17-one

## Properties
  Formula: C18H22O2
  Exact mass: 270.1620
  Mol weight: 270.37

## Reactions
  Estradiol-17alpha + NAD+ <=> Estrone + NADH + H+ (R02347, EC 1.1.1.148)
  Estradiol-17alpha + NADP+ <=> Estrone + NADPH + H+ (R02349, EC 1.1.1.148)
  3'-Phosphoadenylyl sulfate + Estrone <=> Adenosine 3',5'-bisphosphate + Estrone 3-sulfate (R02350, EC 2.8.2.15, 2.8.2.4)
  19-Oxoandrost-4-ene-3,17-dione + Oxygen + [Reduced NADPH---hemoprotein reductase] <=> Estrone + Formate + [Oxidized NADPH---hemoprotein reductase] + H2O (R02351, EC 1.14.14.14)
  Estradiol-17beta + NAD+ <=> Estrone + NADH + H+ (R02352, EC 1.1.1.51, 1.1.1.62)
  Estradiol-17beta + NADP+ <=> Estrone + NADPH + H+ (R02353, EC 1.1.1.51, 1.1.1.62)
  Estrone + H+ + Oxygen + NADH <=> 2-Hydroxyestrone + NAD+ + H2O (R02354, EC 1.14.14.1)
  Estrone + H+ + Oxygen + NADPH <=> 2-Hydroxyestrone + NADP+ + H2O (R02355, EC 1.14.14.1)
  Estrone + H+ + Oxygen + NADPH <=> 16alpha-Hydroxyestrone + NADP+ + H2O (R02356, EC 1.14.14.1, 1.14.14.-)
  Estrone + UDP-glucuronate <=> Estrone glucuronide + UDP (R02358, EC 2.4.1.17)
  Estrone 3-sulfate + H2O <=> Sulfate + Estrone (R03980, EC 3.1.6.1)
  Androstenedione + 3 Oxygen + 3 [Reduced NADPH---hemoprotein reductase] <=> Estrone + Formate + 4 H2O + 3 [Oxidized NADPH---hemoprotein reductase] (R10515, EC 1.14.14.14)

## Pathways
  Steroid hormone biosynthesis (map00140)
  Metabolic pathways (map01100)
  Ovarian steroidogenesis (map04913)
  Prolactin signaling pathway (map04917)
  Progesterone, androgen and estrogen receptor agonists/antagonists (map07226)

## Modules
  C19/C18-Steroid hormone biosynthesis, pregnenolone => androstenedione => estrone (M00110)

## Networks
  Steroid hormone biosynthesis (nt06019)

## Classification
  Compounds with biological roles > Steroids > 18-Carbon atoms > Estrane derivatives
  Compounds with biological roles > Hormones and transmitters > Steroid hormones > Estrogens
  Lipids > ST  Sterol lipids > ST02 Steroids > ST0201 C18 steroids (estrogens) and derivatives
  Phytochemical compounds > Terpenoids > Steroids > Estrane

## Comment
  Same as: D00067

## Cross-references
  CAS: 53-16-7
  PubChem: 3751
  LIPIDMAPS: LMST02010004
  KNApSAcK: C00003663
  PDB-CCD: J3Z[PDBj]
  NIKKAJI: J9.114F
